Relations of Homo sapiens ACSM5 in Comparative Toxicogenomics Database, through Pathway Commons

ACSM5 is affected by 17beta-estradiol [PMID 20106945]; 2,3,7,8-tetrachlorodibenzodioxine [PMID 20106945]; 4,4'-sulfonyldiphenol [PMID 27685785]; N-Nitrosopyrrolidine [PMID 32234424]; O-methyleugenol [PMID 32234424]; Rosiglitazone [PMID 25572481]; aflatoxin B1 [PMID 20106945, 22100608, 27153756]; aristolochic acid A [PMID 33212167]; benzo[a]pyrene [PMID 20106945, 27901495, 32234424]; copper(II) sulfate [PMID 19549813]; cyclosporin A [PMID 19770486, 20106945, 23830897, 25562108, 27989131]; folic acid [PMID 21867686]; nickel atom [PMID 25583101]; paracetamol [PMID 25704631, 29067470]; perfluorononanoic acid [PMID 32588087]; quercetin [PMID 21632981]; sodium arsenite [PMID 29301061]; tris(2-butoxyethyl) phosphate [PMID 29024780]; valproic acid [PMID 29154799, 29501571].